Potential decomposition pathway of the dianion
Total Synthesis of Architecturally Complex Indole Terpenoids: Strategic and Tactical Evolution. Yike Zou, et al. J Antibiot (Tokyo). 2018 Feb;71(2):185-204. PMC6056891, S15

Possible Homo sapiens genes, matched automatically to the figure's text: TYMS
